DCN: innate immunity interactions
Curated in InnateDB. Organism: Homo sapiens.

- DCN interacts with TLR4 (physical association). pull down, epithelial cell, embryonic kidney cell line, PMID 22087031
- TLR2 interacts with DCN (physical association). pull down, epithelial cell, embryonic kidney cell line, PMID 22087031